Reaction: 2 H+ + 2 NADPH + (1S)-(+)-Camphorquinone <-> 2 NADP+ + 1,7,7-trimethylbicyclo[2.2.1]heptane-2,3-diol (SABIO-RK)

Mus musculus: 3(or 17)alpha-hydroxysteroid dehydrogenase (EC 1.1.1.209), Akr1c21 (Q91WR5). Source: Characterization of two isoforms of mouse 3(17)alpha-hydroxysteroid dehydrogenases of the aldo-keto reductase family (PMID 15577209).
  NADPH + (1S)-(+)-Camphorquinone + H+ => NADP+ + 1,7,7-trimethylbicyclo[2.2.1]heptane-2,3-diol; tissue kidney; rate law Michaelis-Menten; recombinant; pH 7, 25 °C; kcat/Km((1S)-(+)-Camphorquinone) 8.833e+05 M^-1 s^-1, kcat 0.7 s^-1, concentration(NADPH) 0.0001 M, Km((1S)-(+)-Camphorquinone) 8e-07 M
  NADPH + H+ + (1S)-(+)-Camphorquinone => 1,7,7-trimethylbicyclo[2.2.1]heptane-2,3-diol + NADP+; tissue kidney; rate law Michaelis-Menten; recombinant; pH 7, 25 °C; Km((1S)-(+)-Camphorquinone) 8e-07 M, concentration(NADPH) 0.0001 M, kcat/Km((1S)-(+)-Camphorquinone) 1.433e+06 M^-1 s^-1, kcat 1.15 s^-1
Rattus norvegicus: estradiol 17beta-dehydrogenase (EC 1.1.1.62), Akr1c1 (Q3MHS3). Source: Molecular cloning of a novel type of rat cytoplasmic 17beta-hydroxysteroid dehydrogenase distinct from the type 5 isozyme (PMID 16788056).
  NADPH + (1S)-(+)-Camphorquinone + H+ => NADP+ + 1,7,7-trimethylbicyclo[2.2.1]heptane-2,3-diol; tissue liver; rate law Michaelis-Menten; recombinant; pH 7.4, 25 °C; kcat/Km((1S)-(+)-Camphorquinone) 3.5e+04 M^-1 s^-1, kcat 0.2 s^-1, concentration(NADPH) 0.0001 M, Km((1S)-(+)-Camphorquinone) 5.7e-06 M